MNXR104257: Salmochelin S4 Fe III binding spontaneous

Reaction: Fe(3+) (MNXM1370984) + Salmochelin-S4 (MNXM145924) = Salmochelin-S4-Fe-III (MNXM146231)
Not balanced or not checked.

The same reaction in each source database:
- BiGG SALCHS4FEexs (Salmochelin S4 Fe III binding spontaneous): Salmochelin-S4-Fe-III = Iron (Fe3+) + Salmochelin-S4
